MNXR193420: reaction in the MetaNetX namespace

Reaction: 2 H2 (MNXM1108018) + 2 an oxidized ferredoxin [iron-sulfur] cluster (MNXM178) + NADP(+) (MNXM5) = 2 a reduced ferredoxin [iron-sulfur] cluster (MNXM169) + 3 H(+) (MNXM1) + NADPH (MNXM738702)
Mass and charge balanced.
EC numbers: 1.17.1.M4

The same reaction in each source database:
- MetaCyc RXN-21795: 2 a reduced ferredoxin [iron-sulfur] cluster + NADPH + 3 H+ <=> 2 an oxidized ferredoxin [iron-sulfur] cluster + NADP+ + 2 H2
